Nprl3 (MGI:MGI:109258)
Organism: Mus musculus
Type: Gene Ontology causal activity model

Annotated activities:
- Nprl3 acts causally upstream of or within cardiac muscle tissue development (results in development of blood) [mutant phenotype: PMID 22538705]
- Nprl3 acts causally upstream of or within ventricular septum development (results in development of interventricular septum) [mutant phenotype: PMID 22538705]
- Nprl3 acts causally upstream of or within roof of mouth development [mutant phenotype: PMID 22538705]
- Nprl3 acts causally upstream of or within aorta morphogenesis [mutant phenotype: PMID 22538705]